# adenain
EC 3.4.22.39
Class: Hydrolases > Acting on peptide bonds (peptidases) > Cysteine endopeptidases

Reaction:
  Cleaves proteins of the adenovirus and its host cell at two consensus sites: -Yaa-Xaa-Gly-Gly!Xaa- and -Yaa-Xaa-Gly-Xaa!Gly- (in which Yaa is Met, Ile or Leu, and Xaa is any amino acid)

Comment:
  A cysteine endopeptidase from adenoviruses, the type example of peptidase family C5, with a protein fold unlike that known for any other peptidase [2]. Activity is greatly stimulated by the binding to the enzyme of an 11-residue peptide from the adenovirus capsid protein pre-VI at a site separate from the active site [1]

Orthologs:
  Adenoviridae endopeptidase (L3, K26012)

History:
  EC 3.4.22.39 created 2000

References:
  Webster A et al. The adenovirus protease is activated by a virus-coded disulphide-linked peptide. Cell 72:97-104 (1993) PMID:8422686
  Ding J et al. Crystal structure of the human adenovirus proteinase with its 11 amino acid cofactor. EMBO J 15:1778-83 (1996) PMID:8617222
  Weber JM. Adenovirus protease. In: Barrett AJ, Rawlings ND, Woessner JF (eds). Handbook of Proteolytic Enzymes. London: Academic Press; 1998. p. 741-743.
